# ATP:1-phosphatidyl-1D-myo-inositol-4-phosphate 5-phosphotransferase
KEGG reaction R03469

[Equation]
ATP + 1-Phosphatidyl-1D-myo-inositol 4-phosphate <=> ADP + 1-Phosphatidyl-D-myo-inositol 4,5-bisphosphate

[Compounds]
ATP (C00002, C10H16N5O13P3)
ADP (C00008, C10H15N5O10P2)
1-Phosphatidyl-1D-myo-inositol 4-phosphate (C01277, C11H18O16P2R2)
1-Phosphatidyl-D-myo-inositol 4,5-bisphosphate (C04637, C11H19O19P3R2)

[Substrate-product pairs]
ATP / ADP (RC00002)
1-Phosphatidyl-1D-myo-inositol 4-phosphate / 1-Phosphatidyl-D-myo-inositol 4,5-bisphosphate (RC00078)

[Pathways]
Inositol phosphate metabolism (map00562)
Metabolic pathways (map01100)

[Modules]
Inositol phosphate metabolism, PI=> PIP2 => Ins(1,4,5)P3 => Ins(1,3,4,5)P4 (M00130)

[Enzymes]
1-phosphatidylinositol-4-phosphate 5-kinase (EC 2.7.1.68)

[Orthologs]
1-phosphatidylinositol-4-phosphate 5-kinase (PIP5K, K00889): human PIP5K1C, PIP5K1A, PIP5K1B; budding yeast MSS4; Arabidopsis PIPK11, AT1G10900, PIP5K1, AT1G60890, PIP5K2, PIP5K3, PIP5K5, PIP5K6, PIP5K9, PIP5K4, PIPK10
phosphatidylinositol-4-phosphate 5-kinase-like protein 1 (PIP5KL1, K13712): human PIP5KL1

[Cross-references]
RHEA: 14428
